Caption: The proposed E2 degradation pathway in strain KB1
Paper: Catabolic Mechanism of 17β-Estradiol in Rhodococcus erythropolis KB1: Insights from Metabolomics, Genomics, and Transcriptomics. Jinglin Ma, et al. J Microbiol Biotechnol. 2026;36(NA). PMC12975502, F4
Pathway figure: Proposed E2 degradation pathway in strain KB1
